CDP-2,3-digeranylgeranyl-sn-glycerol (cpd15838) in ModelSEED biochemistry

formula C52H83N3O13P2, charge -2, mass 1019.0

BiGG cdgggp

Formed in:
- CTP + H+ + digeranylgeranylglyceryl phosphate <=> PPi + CDP-2,3-digeranylgeranyl-sn-glycerol (rxn10456)
Consumed in:
- Glycerol-3-phosphate + CDP-2,3-digeranylgeranyl-sn-glycerol <=> CMP + H+ + 2,3-di-O-geranyl-sn-glycerol-1-phospho-3'-sn-glycerol phosphate (rxn10454)
- L-Serine + CDP-2,3-digeranylgeranyl-sn-glycerol <=> CMP + H+ + 2,3-di-O-geranylgeranyl-sn-glyceroserine (rxn10458)
- L-Inositol + CDP-2,3-digeranylgeranyl-sn-glycerol <=> CMP + H+ + 2,3-di-O-geranyl-sn-glycero-1-phospho-myo-inositol (rxn10460)